An enzyme

Reaction
  luteothin + 2 O2 + 4 reduced ferredoxin [iron-sulfur] cluster + 4 H+ = aureothin + 3 H2O + 4 oxidized ferredoxin [iron-sulfur] cluster (overall reaction)
  (1a) luteothin + O2 + 2 reduced ferredoxin [iron-sulfur] cluster + 2 H+ = (7R)-7-hydroxyluteothin + H2O + 2 oxidized ferredoxin [iron-sulfur] cluster
  (1b) (7R)-7-hydroxyluteothin + O2 + 2 reduced ferredoxin [iron-sulfur] cluster + 2 H+ = aureothin + 2 H2O + 2 oxidized ferredoxin [iron-sulfur] cluster

Reactions in KEGG
  Luteothin + 4 Reduced ferredoxin + 2 Oxygen + 4 H+ <=> Aureothin + 4 Oxidized ferredoxin + 3 H2O (R12324)
  Luteothin + 2 Reduced ferredoxin + Oxygen + 2 H+ <=> (7R)-7-Hydroxyluteothin + 2 Oxidized ferredoxin + H2O (R12325)
  (7R)-7-Hydroxyluteothin + 2 Reduced ferredoxin + Oxygen + 2 H+ <=> Aureothin + 2 Oxidized ferredoxin + 2 H2O (R12326)

Substrates
  luteothin; O2; reduced ferredoxin [iron-sulfur] cluster; H+; (7R)-7-hydroxyluteothin

Products
  aureothin; H2O; oxidized ferredoxin [iron-sulfur] cluster; (7R)-7-hydroxyluteothin

The enzyme described above: luteothin monooxygenase
EC 1.14.15.37
Class: Oxidoreductases > Acting on paired donors, with incorporation or reduction of molecular oxygen > With reduced iron-sulfur protein as one donor, and incorporation of one atom of oxygen into the other donor
Systematic name: luteothin,ferredoxin:oxygen oxidoreductase (aureothin-forming)
Also called: aurH (gene name)

Comment
  The enzyme, characterized from the bacterium Streptomyces thioluteus, is a bifunctional cytochrome P-450 (heme-thiolate) protein that catalyses both the hydroxylation of its substrate and formation of a furan ring, the final step in the biosynthesis of the antibiotic aureothin. In the bacteria Streptomyces orinoci and Streptomyces spectabilis an orthologous enzyme catalyses a similar reaction that forms spectinabilin.

Orthologs
  luteothin monooxygenase (aurH, K23364)

History
  EC 1.14.15.37 created 2019

References
  He J et al. Formation of the aureothin tetrahydrofuran ring by a bifunctional cytochrome p450 monooxygenase. J Am Chem Soc 126:16742-3 (2004) PMID:15612710
  Traitcheva N et al. Non-colinear polyketide biosynthesis in the aureothin and neoaureothin pathways: an evolutionary perspective. Chembiochem 8:1841-9 (2007) PMID:17763486
